Reaction: L-Alanyl-D-glutamate <-> L-Alanyl-L-glutamate (SABIO-RK)
KEGG Reaction: R10938
MetaNetX Reaction: MNXR95690
Rhea Reaction: 28396 28397 28394 28395
MetaCyc Reaction: RXN0-5228

Bacillus subtilis: L-Ala-D/L-Glu epimerase (EC 5.1.1.20), ykfB (O34508). Source: Evolution of enzymatic activities in the enolase superfamily: functional assignment of unknown proteins in Bacillus subtilis and Escherichia coli as L-Ala-D/L-Glu epimerases (PMID 11747447).
  - L-Alanyl-D-glutamate => L-Alanyl-L-glutamate; recombinant; pH 8.5, 30 °C; Km(L-Alanyl-D-glutamate) 0.00032 ± 0.00011 M, kcat 15 ± 2.7 s^-1, kcat/Km(L-Alanyl-D-glutamate) 4.7e+04 M^-1 s^-1, Ki(L-Alanyl-D-glutamate) 0.002 M
Escherichia coli: enzyme, ycjG (P51981). Source: Evolution of enzymatic activities in the enolase superfamily: functional assignment of unknown proteins in Bacillus subtilis and Escherichia coli as L-Ala-D/L-Glu epimerases (PMID 11747447).
  - L-Alanyl-D-glutamate => L-Alanyl-L-glutamate; recombinant; pH 8.5, 30 °C; Km(L-Alanyl-D-glutamate) 0.00013 ± 3e-05 M, kcat/Km(L-Alanyl-D-glutamate) 7.7e+04 M^-1 s^-1, kcat 10 ± 0.4 s^-1
Escherichia coli: Acting on amino acids and derivatives (EC 5.1.1), ycjG (P51981). Source: Evolutionary potential of (beta/alpha)8-barrels: in vitro enhancement of a new reaction in the enolase superfamily (PMID 16128573).
  - L-Alanyl-D-glutamate => L-Alanyl-L-glutamate
Thermotoga maritima: Acting on amino acids and derivatives (EC 5.1.1), TM_0006 (Q9WXM1). Source: Discovery of a dipeptide epimerase enzymatic function guided by homology modeling and virtual screening (PMID 19000819).
  - L-Alanyl-L-glutamate => L-Alanyl-D-glutamate; rate law Michaelis-Menten; recombinant; pH 7.5, 28 °C; kcat 14 ± 4.2 s^-1, kcat/Km(L-Alanyl-L-glutamate) 0.0049 ± 0.0011 M^-1 s^-1, Km(L-Alanyl-L-glutamate) 0.0028 ± 0.00096 M
Also curated for: Escherichia coli EC - (PMID 11747447).